Organism: Homo sapiens
Source: miRTarBase
Content: experimentally tested microRNA to target interactions; genes are those of the organism named

Repressed targets with strong evidence (1):
- ACSS2 (acyl-CoA synthetase short chain family member 2): Luciferase reporter assay, Western blotting, qRT-PCR (site UGCUGCU); PMID 34584553

microRNA: hsa‑miR‑15b‑5p
